Anthocyanin biosynthesis pathway
Molecular Bases of Fruit Quality in Prunus Species: An Integrated Genomic, Transcriptomic, and Metabolic Review with a Breeding Perspective. Beatriz E. García-Gómez, et al. Int J Mol Sci. 2021 Jan;22(1):333. PMC7794732, F3
